AMP biosynthesis via salvage pathway in Mycobacterium ulcerans (strain Agy99)

Class: Purine metabolism

Sub-pathway: AMP from ADP
Step 1 of 1: Adenylate kinase, gene adk (MUL_0829), UniProt A0PM98, EC 2.7.4.3
  AMP + ATP = 2 ADP [RHEA:12973]
  Location: Cytoplasm
  Evidence for the pathway: by sequence model

Sub-pathway: AMP from adenine
Step 1 of 1: Adenine phosphoribosyltransferase, gene apt (MUL_1728), UniProt A0PPE4, EC 2.4.2.7
  AMP + diphosphate = 5-phospho-alpha-D-ribose 1-diphosphate + adenine [RHEA:16609]
  Location: Cytoplasm
  Function: Catalyzes a salvage reaction resulting in the formation of AMP, that is energically less costly than de novo synthesis.
  Evidence for the pathway: by sequence model
